Styrene degradation (ec00643)

Organism: Escherichia coli K-12 MG1655
Source: ECMDB

Proteins
2-keto-4-pentenoate hydratase (mhpD, b0350, P77608); 4-hydroxy-2-oxovalerate aldolase (mhpE, b0352, P51020); Phenylacetaldehyde dehydrogenase (feaB, b1385, P80668)

Metabolites
2-Hydroxy-2,4-pentadienoate; 4-Hydroxy-2-oxopentanoate; Benzeneacetic acid; Hydrogen ion; NAD; NADH; Phenylacetaldehyde; Water